fgfr3 (ZFIN:ZDB-GENE-000816-1)
GO-CAM causal activity model. Organism: Danio rerio.

Annotated activities:
- fgfr3 acts causally upstream of or within regulation of hematopoietic stem cell differentiation [PMID 25429520]